RHEA:32227: NAD(P)H-hydrate epimerase

Enzyme classification: EC 5.1.99.6, NAD(P)H-hydrate epimerase
Equation: (6R)-NADPHX = (6S)-NADPHX
Left side:
- (6R)-NADPHX [(R)-NADPHX(4−)]: CHEBI:64077; formula C21H28N7O18P3, charge -4; SMILES NC(=O)C1=CN([C@@H]2O[C@H](COP(=O)([O-])OP(=O)([O-])OC[C@H]3O[C@@H](n4cnc5c(N)ncnc54)[C@H](OP(=O)([O-])[O-])[C@@H]3O)[C@@H](O)[C@H]2O)[C@H](O)CC1
Right side:
- (6S)-NADPHX [(S)-NADPHX(4−)]: CHEBI:64076; formula C21H28N7O18P3, charge -4; SMILES NC(=O)C1=CN([C@@H]2O[C@H](COP(=O)([O-])OP(=O)([O-])OC[C@H]3O[C@@H](n4cnc5c(N)ncnc54)[C@H](OP(=O)([O-])[O-])[C@@H]3O)[C@@H](O)[C@H]2O)[C@@H](O)CC1
Reaction SMILES (left to right): NC(=O)C1=CN([C@@H]2O[C@H](COP(=O)([O-])OP(=O)([O-])OC[C@H]3O[C@@H](N4C=NC5=C4N=CN=C5N)[C@H](OP(=O)([O-])[O-])[C@@H]3O)[C@@H](O)[C@H]2O)[C@H](O)CC1>>NC(=O)C1=CN([C@@H]2O[C@H](COP(=O)([O-])OP(=O)([O-])OC[C@H]3O[C@@H](N4C=NC5=C4N=CN=C5N)[C@H](OP(=O)([O-])[O-])[C@@H]3O)[C@@H](O)[C@H]2O)[C@@H](O)CC1
Status: approved, chemically balanced.
Gene Ontology function: GO:0052856 NAD(P)HX epimerase activity
Cross-references: EcoCyc RXN-13142; MetaCyc RXN-13142; KEGG R10281

Enzymes curated in Swiss-Prot (125 proteins, 125 organisms):
- Escherichia coli (strain K12): nnr, Bifunctional NAD(P)H-hydrate repair enzyme Nnr (P31806; experimental; PMID:21994945)
- Mus musculus (Mouse): Naxe, NAD(P)H-hydrate epimerase (Q8K4Z3; experimental; PMID:21994945)
- Saccharomyces cerevisiae (strain ATCC 204508 / S288c) (Baker's yeast): NNR1, NAD(P)H-hydrate epimerase (P40165; experimental; PMID:21994945)
- Achromobacter xylosoxidans (strain A8): nnrE, NAD(P)H-hydrate epimerase (E3HVU4; by sequence model)
- Aedes aegypti (Yellowfever mosquito) (Culex aegypti): AAEL002874, NAD(P)H-hydrate epimerase (Q17GW6)
- Ajellomyces capsulatus (strain G186AR / H82 / ATCC MYA-2454 / RMSCC 2432) (Darling's disease fungus) (Histoplasma capsulatum): HCBG_04707, NAD(P)H-hydrate epimerase (C0NNH7)
- Anaerococcus prevotii (strain ATCC 9321 / DSM 20548 / JCM 6508 / NCTC 11806 / PC1) (Peptostreptococcus prevotii) (Peptococcus prevotii): nnrE, NAD(P)H-hydrate epimerase (C7RGH4; by sequence model)
- Anopheles darlingi (Mosquito): AND_001150, NAD(P)H-hydrate epimerase (E3XA68)
- Anopheles gambiae (African malaria mosquito): AGAP003324, NAD(P)H-hydrate epimerase (Q7Q0G5)
- Aquifex aeolicus (strain VF5): nnr, Bifunctional NAD(P)H-hydrate repair enzyme Nnr (O67377)
- Arabidopsis thaliana (Mouse-ear cress): PPOX1, Pyridoxine/pyridoxamine 5'-phosphate oxidase 1, chloroplastic (Q9LTX3; curator inference)
- Archaeoglobus fulgidus (strain ATCC 49558 / DSM 4304 / JCM 9628 / NBRC 100126 / VC-16): nnr, Bifunctional NAD(P)H-hydrate repair enzyme Nnr (O29407)
- Aspergillus fumigatus (strain ATCC MYA-4609 / CBS 101355 / FGSC A1100 / Af293) (Neosartorya fumigata): AFUA_5G08360, NAD(P)H-hydrate epimerase (Q4WUG4)
- Bordetella bronchiseptica (strain ATCC BAA-588 / NCTC 13252 / RB50) (Alcaligenes bronchisepticus): nnrE, NAD(P)H-hydrate epimerase (Q7WGX4; by sequence model)
- Bordetella parapertussis (strain 12822 / ATCC BAA-587 / NCTC 13253): nnrE, NAD(P)H-hydrate epimerase (Q7W9T3; by sequence model)
- Bordetella pertussis (strain CS): nnrE, NAD(P)H-hydrate epimerase (F4LHM0; by sequence model)
- Bordetella pertussis (strain Tohama I / ATCC BAA-589 / NCTC 13251): nnrE, NAD(P)H-hydrate epimerase (Q7VVH8; by sequence model)
- Bordetella petrii (strain ATCC BAA-461 / DSM 12804 / CCUG 43448 / CIP 107267 / Se-1111R): nnrE, NAD(P)H-hydrate epimerase (A9IJP4; by sequence model)
- Bos taurus (Bovine): NAXE, NAD(P)H-hydrate epimerase (Q6QRN6; by similarity)
- Branchiostoma floridae (Florida lancelet) (Amphioxus): BRAFLDRAFT_104103, NAD(P)H-hydrate epimerase (C3YDS7)
- Caenorhabditis briggsae: CBG07973, NAD(P)H-hydrate epimerase (A8X5H6)
- Caenorhabditis elegans: Y18D10A.3, NAD(P)H-hydrate epimerase (Q9XW15)
- Candida albicans (strain SC5314 / ATCC MYA-2876) (Yeast): CAALFM_C102220CA, NAD(P)H-hydrate epimerase (Q59VX9)
- Candida albicans (strain WO-1) (Yeast): CAWG_01161, NAD(P)H-hydrate epimerase (C4YF50)
- Canis lupus familiaris (Dog) (Canis familiaris): NAXE, NAD(P)H-hydrate epimerase (E2QRY6; by similarity)
- Cenarchaeum symbiosum (strain A): nnrE, NAD(P)H-hydrate epimerase (A0RY06; by sequence model)
- Cereibacter sphaeroides (strain KD131 / KCTC 12085) (Rhodobacter sphaeroides): nnrE, NAD(P)H-hydrate epimerase (B9KJP6; by sequence model)
- Clavibacter michiganensis subsp. michiganensis (strain NCPPB 382): nnrE, NAD(P)H-hydrate epimerase (A5CSB9; by sequence model)
- Clavibacter sepedonicus (Clavibacter michiganensis subsp. sepedonicus): nnrE, NAD(P)H-hydrate epimerase (B0RHY9; by sequence model)
- Corynebacterium glutamicum (strain ATCC 13032 / DSM 20300 / JCM 1318 / BCRC 11384 / CCUG 27702 / LMG 3730 / NBRC 12168 / NCIMB 10025 / NRRL B-2784 / 534): nnr, Bifunctional NAD(P)H-hydrate repair enzyme Nnr (Q8NSS3)
- Coxiella burnetii (strain RSA 493 / Nine Mile phase I): nnr, Bifunctional NAD(P)H-hydrate repair enzyme Nnr (Q83CM5)
- Cryptococcus deneoformans (strain JEC21 / ATCC MYA-565) (Cryptococcus neoformans var. neoformans serotype D): CND00610, NAD(P)H-hydrate epimerase (Q5KJ55)
- Danio rerio (Zebrafish) (Brachydanio rerio): naxe, NAD(P)H-hydrate epimerase (Q6DHK1; by similarity)
- Daphnia pulex (Water flea): DAPPUDRAFT_327994, NAD(P)H-hydrate epimerase (E9HCD7)
- Dehalogenimonas lykanthroporepellens (strain ATCC BAA-1523 / JCM 15061 / BL-DC-9): nnrE, NAD(P)H-hydrate epimerase (D8K3Q1; by sequence model)
- Dictyoglomus turgidum (strain DSM 6724 / Z-1310): nnr, Bifunctional NAD(P)H-hydrate repair enzyme Nnr (B8E2P6)
- Dictyostelium discoideum (Social amoeba): DDB_G0269890, NAD(P)H-hydrate epimerase (Q55CV0)
- Drosophila ananassae (Fruit fly): GF19489, NAD(P)H-hydrate epimerase (B3N0Q8)
- Drosophila erecta (Fruit fly): GG18945, NAD(P)H-hydrate epimerase (B3NW64)
- Drosophila grimshawi (Hawaiian fruit fly) (Idiomyia grimshawi): GH12525, NAD(P)H-hydrate epimerase (B4JJQ3)
- Drosophila melanogaster (Fruit fly): Naxe, NAD(P)H-hydrate epimerase (Q9W2Y3)
- Drosophila mojavensis (Fruit fly): GI11178, NAD(P)H-hydrate epimerase (B4L8C7)
- Drosophila persimilis (Fruit fly): GL16587, NAD(P)H-hydrate epimerase (B4GWP5)
- Drosophila pseudoobscura pseudoobscura (Fruit fly): GA15549, NAD(P)H-hydrate epimerase (Q29FV5)
- Drosophila sechellia (Fruit fly): GM11335, NAD(P)H-hydrate epimerase (B4IDM2)
- Drosophila virilis (Fruit fly): GJ19543, NAD(P)H-hydrate epimerase (B4M2R8)
- Drosophila willistoni (Fruit fly): GK25285, NAD(P)H-hydrate epimerase (B4NEH6)
- Drosophila yakuba (Fruit fly): GE15417, NAD(P)H-hydrate epimerase (B4PXF5)
- Elusimicrobium minutum (strain Pei191): nnrE, NAD(P)H-hydrate epimerase (B2KES3; by sequence model)
- Entamoeba histolytica (strain ATCC 30459 / HM-1:IMSS / ABRM): EHI_136490, NAD(P)H-hydrate epimerase (C4M2B8)
- Finegoldia magna (strain ATCC 29328 / DSM 20472 / WAL 2508) (Peptostreptococcus magnus): nnrE, NAD(P)H-hydrate epimerase (B0RZQ3; by sequence model)
- Fusarium vanettenii (strain ATCC MYA-4622 / CBS 123669 / FGSC 9596 / NRRL 45880 / 77-13-4) (Fusarium solani subsp. pisi): NECHADRAFT_32190, NAD(P)H-hydrate epimerase (C7Z508)
- Giardia intestinalis (strain ATCC 50803 / WB clone C6) (Giardia lamblia): GL50803_17366, NAD(P)H-hydrate epimerase (A8BQZ5)
- Gloeobacter violaceus (strain ATCC 29082 / PCC 7421): nnr, Bifunctional NAD(P)H-hydrate repair enzyme Nnr (Q7NIE6)
- Helicobacter pylori (strain ATCC 700392 / 26695) (Campylobacter pylori): nnr, Bifunctional NAD(P)H-hydrate repair enzyme Nnr (P56176)
- Helicobacter pylori (strain J99 / ATCC 700824) (Campylobacter pylori J99): nnr, Bifunctional NAD(P)H-hydrate repair enzyme Nnr (Q9ZJM4)
- Homo sapiens (Human): NAXE, NAD(P)H-hydrate epimerase (Q8NCW5; curator inference; PMID:27616477)
- Hyperthermus butylicus (strain DSM 5456 / JCM 9403 / PLM1-5): nnr, Bifunctional NAD(P)H-hydrate repair enzyme Nnr (A2BLC0)
- Isosphaera pallida (strain ATCC 43644 / DSM 9630 / IS1B): nnrE, NAD(P)H-hydrate epimerase (E8R1E4; by sequence model)
- Ixodes scapularis (Black-legged tick) (Deer tick): ISCW022186, NAD(P)H-hydrate epimerase (B7QDG3)
- Korarchaeum cryptofilum (strain OPF8): nnr, Bifunctional NAD(P)H-hydrate repair enzyme Nnr (B1L3W1)
- Legionella pneumophila (strain Corby): nnrE, NAD(P)H-hydrate epimerase (A5IHZ5; by sequence model)
- Legionella pneumophila (strain Paris): nnrE, NAD(P)H-hydrate epimerase (Q5X170; by sequence model)
- Legionella pneumophila serogroup 1 (strain 2300/99 Alcoy): nnrE, NAD(P)H-hydrate epimerase (D5TAM8; by sequence model)
- Legionella pneumophila subsp. pneumophila (strain Philadelphia 1 / ATCC 33152 / DSM 7513): nnrE, NAD(P)H-hydrate epimerase (Q5ZRQ9; by sequence model)
- Leishmania braziliensis: LBRM_14_1360, Bifunctional NAD(P)H-hydrate repair enzyme (A4H7T9)
- Leishmania infantum: LINJ_14_1270, Bifunctional NAD(P)H-hydrate repair enzyme (A4HW65)
- Leishmania major: LMJF_14_1190, Bifunctional NAD(P)H-hydrate repair enzyme (Q4QFL5)
- Lentilactobacillus buchneri (strain NRRL B-30929) (Lactobacillus buchneri): nnrE, NAD(P)H-hydrate epimerase (F4FTW6; by sequence model)
- Leuconostoc citreum (strain KM20): nnrE, NAD(P)H-hydrate epimerase (B1MW95; by sequence model)
- Leuconostoc gasicomitatum (strain DSM 15947 / CCUG 46042 / CECT 5767 / JCM 12535 / LMG 18811 / NBRC 113245 / TB1-10) (Leuconostoc gelidum subsp. gasicomitatum): nnrE, NAD(P)H-hydrate epimerase (D8MHV4; by sequence model)
- Leuconostoc kimchii (strain IMSNU 11154 / KCTC 2386 / IH25): nnrE, NAD(P)H-hydrate epimerase (D5T3F2; by sequence model)
- Leuconostoc mesenteroides subsp. mesenteroides (strain ATCC 8293 / DSM 20343 / BCRC 11652 / CCM 1803 / JCM 6124 / NCDO 523 / NBRC 100496 / NCIMB 8023 / NCTC 12954 / NRRL B-1118 / 37Y): nnrE, NAD(P)H-hydrate epimerase (Q03UV9; by sequence model)
- Leuconostoc sp. (strain C2): nnrE, NAD(P)H-hydrate epimerase (F8HWV7; by sequence model)
- Levilactobacillus brevis (strain ATCC 367 / BCRC 12310 / CIP 105137 / JCM 1170 / LMG 11437 / NCIMB 947 / NCTC 947) (Lactobacillus brevis): nnrE, NAD(P)H-hydrate epimerase (Q03NP0; by sequence model)
- Limosilactobacillus fermentum (strain NBRC 3956 / LMG 18251) (Lactobacillus fermentum): nnrE, NAD(P)H-hydrate epimerase (B2GER9; by sequence model)
- Limosilactobacillus reuteri (strain ATCC 55730 / SD2112) (Lactobacillus reuteri): nnrE, NAD(P)H-hydrate epimerase (F8DQP1; by sequence model)
- Limosilactobacillus reuteri (strain DSM 20016) (Lactobacillus reuteri): nnrE, NAD(P)H-hydrate epimerase (A5VML0; by sequence model)
- Limosilactobacillus reuteri subsp. reuteri (strain JCM 1112) (Lactobacillus reuteri): nnrE, NAD(P)H-hydrate epimerase (B2G9W3; by sequence model)
- Methanocaldococcus jannaschii (strain ATCC 43067 / DSM 2661 / JAL-1 / JCM 10045 / NBRC 100440) (Methanococcus jannaschii): nnr, Bifunctional NAD(P)H-hydrate repair enzyme Nnr (Q58981)
- Methanopyrus kandleri (strain AV19 / DSM 6324 / JCM 9639 / NBRC 100938): nnr, Bifunctional NAD(P)H-hydrate repair enzyme Nnr (Q8TX67)
- Methanospirillum hungatei JF-1 (strain ATCC 27890 / DSM 864 / NBRC 100397 / JF-1): nnr, Bifunctional NAD(P)H-hydrate repair enzyme Nnr (Q2FT57)
- Methanothermobacter thermautotrophicus (strain ATCC 29096 / DSM 1053 / JCM 10044 / NBRC 100330 / Delta H) (Methanobacterium thermoautotrophicum): nnr, Bifunctional NAD(P)H-hydrate repair enzyme Nnr (O27324)
- Microbacterium testaceum (strain StLB037): nnrE, NAD(P)H-hydrate epimerase (E8N877; by sequence model)
- Monodelphis domestica (Gray short-tailed opossum): NAXE, NAD(P)H-hydrate epimerase (F7FIH8; by similarity)
- Moorella thermoacetica (strain ATCC 39073 / JCM 9320): nnr, Bifunctional NAD(P)H-hydrate repair enzyme Nnr (Q2RGI2)
- Mycobacterium leprae (strain TN): nnr, Bifunctional NAD(P)H-hydrate repair enzyme Nnr (P37391)
- Mycobacterium tuberculosis (strain ATCC 25618 / H37Rv): nnr, Bifunctional NAD(P)H-hydrate repair enzyme Nnr (P9WF11)
- Mycobacterium tuberculosis (strain CDC 1551 / Oshkosh): nnr, Bifunctional NAD(P)H-hydrate repair enzyme Nnr (P9WF10)
- Mycosarcoma maydis (Corn smut fungus) (Ustilago maydis): UMAG_10306, NAD(P)H-hydrate epimerase (Q4PB52)
- Nematostella vectensis (Starlet sea anemone): v1g228490, NAD(P)H-hydrate epimerase (A7RPT4)
- Neurospora crassa (strain ATCC 24698 / 74-OR23-1A / CBS 708.71 / DSM 1257 / FGSC 987): NCU08070, NAD(P)H-hydrate epimerase (Q7SGL3)
- Nitrosopumilus maritimus (strain SCM1): nnrE, NAD(P)H-hydrate epimerase (A9A432; by sequence model)
- Oenococcus oeni (strain ATCC BAA-331 / PSU-1): nnrE, NAD(P)H-hydrate epimerase (Q04HC3; by sequence model)
- Paramecium tetraurelia: GSPATT00023156001, NAD(P)H-hydrate epimerase (A0E3W6)
- Parastagonospora nodorum (strain SN15 / ATCC MYA-4574 / FGSC 10173) (Glume blotch fungus) (Phaeosphaeria nodorum): SNOG_02843, NAD(P)H-hydrate epimerase (Q0UZH1)
- Pediculus humanus subsp. corporis (Body louse): PHUM009640, NAD(P)H-hydrate epimerase (E0V9D8)
- Pirellula staleyi (strain ATCC 27377 / DSM 6068 / ICPB 4128) (Pirella staleyi): nnrE, NAD(P)H-hydrate epimerase (D2QYP6; by sequence model)
- Planctopirus limnophila (strain ATCC 43296 / DSM 3776 / IFAM 1008 / Mu 290) (Planctomyces limnophilus): nnrE, NAD(P)H-hydrate epimerase (D5SRZ4; by sequence model)
- Plasmodium falciparum (isolate 3D7): PF14_0570, NAD(P)H-hydrate epimerase (Q8IKN4; by sequence model)
- Plasmodium knowlesi (strain H): PKH_124640, NAD(P)H-hydrate epimerase (B3L9G8)
- Plasmodium vivax (strain Salvador I): PVX_117475, NAD(P)H-hydrate epimerase (A5K3F9)
- Puccinia graminis f. sp. tritici (strain CRL 75-36-700-3 / race SCCL) (Black stem rust fungus): PGTG_08653, NAD(P)H-hydrate epimerase (E3KGP2)
- Pyrobaculum aerophilum (strain ATCC 51768 / DSM 7523 / JCM 9630 / CIP 104966 / NBRC 100827 / IM2): nnr, Bifunctional NAD(P)H-hydrate repair enzyme Nnr (Q8ZV04)
- Rattus norvegicus (Rat): Naxe, NAD(P)H-hydrate epimerase (B0BNM1; by similarity)
- Rhodobacter capsulatus (strain ATCC BAA-309 / NBRC 16581 / SB1003): nnrE, NAD(P)H-hydrate epimerase (D5ATX8; by sequence model)
- Rhodopirellula baltica (strain DSM 10527 / NCIMB 13988 / SH1): nnrE, NAD(P)H-hydrate epimerase (Q7ULX4; by sequence model)
- Roseobacter litoralis (strain ATCC 49566 / DSM 6996 / JCM 21268 / NBRC 15278 / OCh 149): nnrE, NAD(P)H-hydrate epimerase (F7ZKE9; by sequence model)
- Rubinisphaera brasiliensis (strain ATCC 49424 / DSM 5305 / JCM 21570 / IAM 15109 / NBRC 103401 / IFAM 1448) (Planctomyces brasiliensis): nnrE, NAD(P)H-hydrate epimerase (F0SLK8; by sequence model)
- Salinibacter ruber (strain DSM 13855 / M31): nnr, Bifunctional NAD(P)H-hydrate repair enzyme Nnr (Q2S580)
- Schizosaccharomyces pombe (strain 972 / ATCC 24843) (Fission yeast): mug182, NAD(P)H-hydrate epimerase (O13725)
- Sclerotinia sclerotiorum (strain ATCC 18683 / 1980 / Ss-1) (White mold) (Whetzelinia sclerotiorum): SS1G_11419, NAD(P)H-hydrate epimerase (A7F1E9)
- Sus scrofa (Pig): NAXE, NAD(P)H-hydrate epimerase (Q0PIT9; by similarity)
- Synechocystis sp. (strain ATCC 27184 / PCC 6803 / Kazusa): nnr, Bifunctional NAD(P)H-hydrate repair enzyme Nnr (P74217)
- Thalassiosira pseudonana (Marine diatom) (Cyclotella nana): THAPSDRAFT_30178, NAD(P)H-hydrate epimerase (B8LCD8)
- Thermanaerovibrio acidaminovorans (strain ATCC 49978 / DSM 6589 / Su883) (Selenomonas acidaminovorans): nnr, Bifunctional NAD(P)H-hydrate repair enzyme Nnr (D1BAA5)
- Thermodesulfovibrio yellowstonii (strain ATCC 51303 / DSM 11347 / YP87): nnr, Bifunctional NAD(P)H-hydrate repair enzyme Nnr (B5YIM0)
- Thermofilum pendens (strain DSM 2475 / Hrk 5): nnr, Bifunctional NAD(P)H-hydrate repair enzyme Nnr (A1S0R2)
- Thermosynechococcus vestitus (strain NIES-2133 / IAM M-273 / BP-1): nnr, Bifunctional NAD(P)H-hydrate repair enzyme Nnr (Q8DGC3)
- Thermotoga maritima (strain ATCC 43589 / DSM 3109 / JCM 10099 / NBRC 100826 / MSB8): nnr, Bifunctional NAD(P)H-hydrate repair enzyme Nnr (Q9X024)
- Truepera radiovictrix (strain DSM 17093 / CIP 108686 / LMG 22925 / RQ-24): nnrE, NAD(P)H-hydrate epimerase (D7CWZ0; by sequence model)
- Vibrio cholerae serotype O1 (strain ATCC 39315 / El Tor Inaba N16961): nnr, Bifunctional NAD(P)H-hydrate repair enzyme Nnr (Q9KMX5)
- Weissella koreensis (strain KACC 15510): nnrE, NAD(P)H-hydrate epimerase (F8I1D0; by sequence model)
- Xenopus tropicalis (Western clawed frog) (Silurana tropicalis): naxe, NAD(P)H-hydrate epimerase (F7DL67; by similarity)
- Yarrowia lipolytica (strain CLIB 122 / E 150) (Yeast) (Candida lipolytica): YALI0B23122g, NAD(P)H-hydrate epimerase (Q6CDL0)

Literature: PMID:21994945
